L-phenylalanine 2,3-aminomutase [(S)-3-amino-3-phenylpropanoate]
KEGG reaction R10287

Equation
L-Phenylalanine <=> D-beta-Phenylalanine

Compounds
  L-Phenylalanine (C00079, C9H11NO2)
  D-beta-Phenylalanine (C20488, C9H11NO2)

Substrate-product pairs
  L-Phenylalanine / D-beta-Phenylalanine (RC00366)

Enzymes
  phenylalanine aminomutase (D-beta-phenylalanine-forming) (EC 5.4.3.11)

Cross-references
  RHEA: 34530
